EC 1.13.11.71, carotenoid-9',10'-cleaving dioxygenase (SABIO-RK enzyme)
Other names: all-trans-beta-carotene:O2 oxidoreductase (9',10'-cleaving); BCO2 (gene name); beta-carotene 9',10'-monooxygenase (misleading)
Class: Oxidoreductases > Acting on single donors with incorporation of molecular oxygen > With incorporation of two atoms of oxygen

Reactions measured:
- O2 + beta-Carotene <-> beta-Ionone + 10'-apo-beta-Carotenal